EC 3.2.2.23: DNA-formamidopyrimidine glycosylase (BRENDA) (part 2 of 5)
Reaction: hydrolysis of DNA containing ring-opened 7-methylguanine residues, releasing 2,6-diamino-4-hydroxy-5-(N-methyl)formamidopyrimidine

Substrates and products:
- 8-oxoguanine-DNA glycosylase, OGG1, efficiently removes mutagenic 8-oxo-7,8-dihydroguanine and 2,6-diamino-4-hydroxy-5-formamidopyrimidine when paired with cytosine in oxidatively damaged DNA. Excision of 8-oxoGua mispaired with adenine may lead to G to T transversions. Substrate specificity of wild-type and mutant enzymes, overview; Homo sapiens [Sidorenko 2009]
- FPG excises oxidatively damaged purines in the base excision repair pathway, it acts on DNA containing 5,6-dihydrouracil, 8-oxo-7,8-dihydroguanine, or on apurinic/apyrimidinic DNA base pairs, analysis of conformational dynamics of Fpg protein and DNA substrates, rate constants of conformational transitions, and intrinsic mechanism of recognition and excision of damaged bases in DNA, overview; Escherichia coli [Koval 2010]
- Fpg prefers thymine glycol, 5-hydroxycytosine, 5-hydroxyuracil, 5,6-dihydrothymine and 5,6-dihydrouracil, over 7,8-dihydro-8-oxoguanine, the oxidation products of 8-oxoG namely, Gh:C, Sp1:C and Sp2:C are the best substrates for the enzyme, single-stranded DNA is also a substrate, no activity with 8-oxoguanine, Fpg substrate specificity, overview; Candida albicans, Arabidopsis thaliana [Kathe 2009]
- Mtb-Fpg1 removes formamidopyrimidine and 5-hydroxycytosine lesions, as well as 8-oxo-7,8-dihydroguanine opposite to C, T and G. Substrates are duplex DNA substrates containing a single 8oxoG opposite of C, A, G, T, 5-hydroxycytosine (5OHC):G, 5-hydroxyuracil (5OHU):G, DHU:G, U:A or U:G base pair; Mycobacterium tuberculosis, Mycobacterium tuberculosis H37Rv [Olsen 2009]
- analysis of acidity and proton affinity for a range of substrates such as 8-oxoguanine, 8-oxoadenine, 8-oxoinosine, 8-oxonebularine, formamidopyrimidine-guanine, 5-hydroxyuracil, and 5,6-dihydrothymine. The most favorable mechanism involves preprotonation of the O4', which results in the opening of the ribose ring; Escherichia coli [Kiruba 2016]
- cross-linking of active center with a series of reactive oligonucleotide duplexes containing both a single 8-oxoguanine residue and an O-ethyl-substituted diphosphate internucleotide group results in identification of eight phosphate groups on both strands of the DNA duplex specifically interacting with nucleophilic amino acids of the enzyme. L249 of enzyme cross-links to the phosphate located 3' to the 8-oxoguanine residue; Homo sapiens [Rogacheva 2006]
- cross-linking of active center with a series of reactive oligonucleotide duplexes containing both a single 8-oxoguanine residue and an O-ethyl-substituted diphosphate internucleotide group results in identification of seven phosphate groups on both strands of the DNA duplex specifically interacting with nucleophilic amino acids of the enzyme. L56 of enzyme cross-links to the phosphate located 3' to the 8-oxoguanine residue; Escherichia coli [Rogacheva 2006]
- formamidopyrimidine DNA glycosylase is specific for oxidized purines; Escherichia coli [Dunn 2011]
- formamidopyrimidine-DNA N-glycosylase removes oxidized guanine bases from DNA. The cleaved product formation is initially reversible, it is followed by conformational changes in the enzyme and DNA molecules that represent the postchemical irreversible rate-limiting steps. The overall rate-limiting step of the enzymatic reaction seems to be the release of Fpg from its adduct with the 4-oxo-2-pentenal remnant of the deoxyribose moiety formed as a result of DNA strand cleavage by beta,delta-elmination, the initial chemical steps are fast and reversible. Catalytic mechanism, overview; Escherichia coli [Kuznetsov 2009]
- human OGG1 and Escherichia coli Fpg are structurally unrelated enzymes with different catalytic residues, OGG1: Lys-249 and Asp-268 in the hairpin-helix-hairpin-GDP motif are involved in the glycosylase/AP lyase activity, Fpg: uses a proline residue in the N-terminal region for catalysis; Escherichia coli [Asagoshi 2000]
- in duplex DNA, mouse Neil3 recognizes the oxidized purines, spiroiminodihydantoin, guanidinohydantoin, 2,6-diamino-4-hydroxy-5-formamidopyrimidine, and 4,6-diamino-5-formamidopyrimidine, but not 8-oxo-7,8-dihydroguanine. Neil3 prefers lesions in single-stranded DNA and in bubble structures. Mouse Neil3 forms a Schiff base intermediate via its N-terminal valine, in contrast to other enzyme of the family that use proline as nucleophile; Mus musculus [Liu 2010]
- no cleavage of 3-methyladenine, uracil, intact 7-methylguanine from DNA; Escherichia coli [Chetsanga 1981]
- not: DNA containing 2-hydroxyadenine, 1-N6 ethenoadenine, 3-N4 ethenocytosine, hypoxanthine, xanthine; Homo sapiens [Hazra 2002]
- not: DNA containing 8-oxo-7,8-dihydro-2-deoxyadenosine, single-stranded DNA, dublex DNA containing synthetic abasic sites, mismatches containing dG, unmodified DNA; Escherichia coli [Tchou 1991]
- not: carbocyclic substrate analog of 8-oxo-7,8-dihydro-2-deoxyguanosine; Escherichia coli, Escherichia coli B834 (DE3) [Minetti 2003]
- not: dublex DNA containing a single tetrahydrofuran residue; Escherichia coli [Sidorkina 2000]
- the enzyme does not excise 8-oxoguanine from DNA; Arabidopsis thaliana [Duclos 2012]
- the enzyme has no specificity for DNA containing 8-hydroxyguanine residues; Mus musculus [Jaruga 2010]
- the enzyme is a DNA glycosylase/AP lyase specific for oxidized purines such as 8-oxo-7,8-dihydropurines and imidazole-ring opened purines (2,6-diamino-4-hydroxy-5-formamidopyrimidine and formamidopyrimidine derived from adenine); Lactococcus lactis [Le Bihan 2011]
- the enzyme is more active towards oxidized purines than oxidized pyrimidines and has little to no activity toward DNA containing thymine glycols and osmium-tetroxide-treated DNA; Escherichia coli, Escherichia coli SR108 [Schalow 2011]
- the mouse enzyme cannot initiate repair of aflatoxin B1-induced DNA base alkylation damage in either ds or ss DNA; Mus musculus [Minko 2019]
- treatment of cells with 4-(acetoxymethylnitrosamino)-1-(3-pyridyl)-1-butanone generates formamidopyrimidine glycosylase sensitive DNA sites with cell-type dependent differences in adduct frequency and time; Homo sapiens [Lacoste 2007]
- 13mer oligonucleotide duplex containing 8-oxoguanine + H2O -> 8-oxoguanine + oligonucleotide; Escherichia coli [Minetti 2008, Endutkin 2018]
- 2,6-diamino-4-hydroxy-5-formamidopyrimidine:Cyt oligodeoxynucleotide + H2O -> 2,6-diamino-4-hydroxy-5-formamidopyrimidine + Cyt oligodeoxynucleotide; Homo sapiens [Sidorenko 2009]
- 23mer oligonucleotide duplex containing 8-oxoguanine + H2O -> 8-oxoguanine + oligonucleotide; Escherichia coli [Li 2016]
- 5,6-dihydrouracil-DNA + H2O -> 5,6-dihydrouracil + DNA (DHU is formed in DNA from cytosine under the action of OH radicals under ionizing radiation); Homo sapiens [Grin 2009]
- 53mer containing 8-oxoguanine + H2O -> 53mer with an abasic site + 8-oxoguanine; Escherichia coli [Le Meur 2015]
- 60mer containing 8-oxoguanine + H2O -> 60mer with an abasic site + 8-oxoguanine; Corynebacterium pseudotuberculosis, Corynebacterium pseudotuberculosis 231 [Arantes 2016]
- 8-oxo-7,8-dihydroguanine:Cyt oligodeoxynucleotide + H2O -> 8-oxo-7,8-dihydroguanine + Cyt oligodeoxynucleotide; Homo sapiens [Sidorenko 2009]
- depurinated supercoiled plasmid DNA + H2O -> ? (the degree of supercoiling of assay plasmid DNA does not affect enzyme activity); Arabidopsis thaliana [Murphy 2005]
- DNA + H2O -> ? (FpG-DNA interactions establish contacts with DNA ligands, which span no more than 9 base-pairs, structural studies of Fpg-DNA complexes); Escherichia coli, Escherichia coli B834 (DE3) [Minetti 2003]
- DNA + H2O -> ? (active site is located within the first 73 amino acids of the N-terminus); Escherichia coli [Sidorkina 2001]
- DNA + H2O -> ? (both AtFPG-1 and -2 cleave DNA containing apurinic sites and UV-irradiated and oxidized DNA); Arabidopsis thaliana [Gao 2001]
- DNA + H2O -> ? (catalytic mechanism involves formation of Schiff base intermediate between DNA containing an oxidized residue and the N-terminal Pro-2 of Fpg, mendatory role of P-2 in 7,8-dihydro-8-oxoguanine-DNA glycosylase and AP lyase activity, but less in 2,6-diamino-4-hydroxy-5-N-methyl-formamidopyrimidine-DNA glycosylase activity); Escherichia coli [Sidorkina 2000]
- DNA + H2O -> ? (enzyme catalyzes the nicking of both the phosphodiester bonds 3' and 5' of apurinic or apyrimidinic sites in DNA so that the base-free deoxyribose is replaced by a gap limited by 3'-phosphate and 5'-phosphate ends, the 2 nickings are not the result of hydrolytic processes, the enzyme rather catalyzes a beta-elimination reaction immediately followed by a delta-elimination); Escherichia coli [Bailly 1989]
- DNA + H2O -> ? (enzyme has N-glycosylase and apurinic/apyrimidinic lyase activity); Escherichia coli, Escherichia coli JM109, Lactococcus lactis, Escherichia coli BH20, Deinococcus radiodurans, Escherichia coli B834 (DE3), Homo sapiens [Tchou 1995, Tchou 1994, O'Connor 1989, Bailly 1989, Serre 2002, Duwat 1995, Kuznetsov 1998, Sidorkina 2001, Rabow 1997, Rabow 2001, D'Ham 1999, Sentuerker 1999, Sidorkina 1998, Minetti 2003, Fedorova 2002, Sidorkina 2000, Hazra 2002]
- DNA + H2O -> ? (excises formamidopyrimidines from damaged DNA and oxidized pyrimidines and 8-oxoguanine from oligodeoxynucleotides, role of the N-terminal Pro as its active site); Homo sapiens [Hazra 2002]
- DNA + H2O -> ? (excises oxidized purines from damaged DNA, Schiff base intermediate, enzyme structure, bilobal protein with a wide, positive charged DNA-binding groove and a helix-2-turn-helix motif that participates in DNA binding, damage recognition, catalytic mechanism); Escherichia coli [Gilboa 2002]
- DNA + H2O -> ? (excises purine bases with ring-opened imidazoles, associated activity that nicks DNA at apurinic/apyrimidinic sites, mechanism of cleavage involves beta elimination); Escherichia coli [O'Connor 1989]
- DNA + H2O -> ? (removes a wide range of oxidized purines, such as 8-oxoguanine and imidazole ring-opened purines, from oxidatively damaged DNA, DNA glycosylase/AP lyase activity, substrate recognition); Lactococcus lactis [Serre 2002]
- DNA + H2O -> ? (removes oxidized purines from oxidatively damaged DNA); Escherichia coli, Escherichia coli BH20 [Kuznetsov 1998, Sidorkina 2001]
- DNA + H2O -> ? (role of Lys-155 for substrate binding and product release, AP lyase mechanism); Escherichia coli [Rabow 2001]
- DNA + H2O -> ? (substrate specificity); Escherichia coli, Deinococcus radiodurans, Homo sapiens [Tchou 1994, Tchou 1991, Sentuerker 1999, Hazra 2002]
- DNA + H2O -> ? (with apurinic/apyrimidinic lyase activity, catalyzes beta and delta elimination reactions); Escherichia coli, Escherichia coli B834 (DE3), Homo sapiens [Rabow 1997, Rabow 2001, Minetti 2003, Fedorova 2002, Sidorkina 2000, Hazra 2002]
- DNA containing 2'-deoxy-8-oxonebularine residues + H2O -> ? (23mer oligonucleotide containing a single site, very poor substrate); Escherichia coli [Rabow 1997]
- DNA containing 2,6-diamino-4-hydroxy-5-formamidopyrimidine residues + H2O -> 2,6-diamino-4-hydroxy-5-formamidopyrimidine + DNA; Lactococcus lactis, Escherichia coli [Le Bihan 2011, Reddy 2011]
- DNA containing 2,6-diamino-4-hydroxy-5-formamidopyrimidine residues + H2O -> 2,6-diamino-4-hydroxy-5-formamidopyrimidine + DNA (FapyGua); Escherichia coli, Deinococcus radiodurans, Homo sapiens [Sidorkina 2001, Rabow 1997, Rabow 2001, D'Ham 1999, Sentuerker 1999, Hazra 2002]
- DNA containing 2,6-diamino-4-hydroxy-5-formamidopyrimidine residues + H2O -> 2,6-diamino-4-hydroxy-5-formamidopyrimidine + DNA (removal with similar specificity as 4,6-diamino-5-formamidopyrimidine and 8-hydroxyguanine); Escherichia coli [Sidorkina 2001]
- DNA containing 2,6-diamino-4-hydroxy-5-formamidopyrimidine residues + H2O -> 2,6-diamino-4-hydroxy-5-formamidopyrimidine + DNA (similar specificity as FapyAde-DNA, better substrate than 8-hydroxyguanine-DNA); Deinococcus radiodurans [Sentuerker 1999]
- DNA containing 2,6-diamino-4-hydroxy-5-formamidopyrimidine residues + H2O -> DNA + 2,6-diamino-4-hydroxy-5-formamidopyrimidine; Escherichia coli, Mus musculus [Perlow-Poehnelt 2004, Reddy 2004, Jaruga 2010]
- DNA containing 4,6-diamino-5-formamidopyrimidine residues + H2O -> 4,6-diamino-5-formamidopyrimidine + DNA; Mus musculus, Escherichia coli [Jaruga 2010, Reddy 2011]
- DNA containing 4,6-diamino-5-formamidopyrimidine residues + H2O -> 4,6-diamino-5-formamidopyrimidine + DNA (FapyAde); Escherichia coli, Deinococcus radiodurans, Homo sapiens [Sidorkina 2001, Rabow 1997, Rabow 2001, D'Ham 1999, Sentuerker 1999, Hazra 2002]
- DNA containing 4,6-diamino-5-formamidopyrimidine residues + H2O -> 4,6-diamino-5-formamidopyrimidine + DNA (removal with similar specificity as 2,6-diamino-4-hydroxy-5-formamidopyrimidine and 8-hydroxyguanine); Escherichia coli [Sidorkina 2001]
- DNA containing 4,6-diamino-5-formamidopyrimidine residues + H2O -> 4,6-diamino-5-formamidopyrimidine + DNA (similar specificity as FapyGua-DNA, better substrate than 8-hydroxyguanine-DNA); Deinococcus radiodurans [Sentuerker 1999]
- DNA containing 4,6-diamino-5-formamidopyrimidine residues + H2O -> DNA + 4,6-diamino-5-formamidopyrimidine; Escherichia coli, Escherichia coli SR108 [Perlow-Poehnelt 2004, Reddy 2004, Schalow 2011]
- DNA containing 5,6-dihydrothymine residues + H2O -> ? (dublex 33mer oligonucleotide, poor substrate); Escherichia coli [D'Ham 1999]
- DNA containing 5,6-dihydrouracil + H2O -> DNA + 5,6-dihydrouracil; Escherichia coli [Zaika 2004]
- DNA containing 5-hydroxy-2'-deoxyuridine + H2O -> ? (double-stranded oligonucleotides, N-glycosylase/beta,delta-elimination reaction); Escherichia coli [Hatahet 1994]
- DNA containing 5-hydroxy-2'-deoxyuridine + H2O -> ? (dublex oligodeoxynucleotide containing 5-hydroxyuracil when paired with G); Homo sapiens [Hazra 2002]
- DNA containing 5-hydroxy-5-methylhydantoin residues opposite cytosine + H2O -> 5-hydroxy-5-methylhydantoin + DNA (excellent substrate when the lesion is opposite a cytosine, poor substrate when the lesion is opposite a adenine); Lactococcus lactis [Le Bihan 2011]
- DNA containing 5-hydroxycytosine residues + H2O -> 5-hydroxycytosine + DNA; Escherichia coli, Escherichia coli SR108 [Schalow 2011]
- DNA containing 5-hydroxycytosine residues + H2O -> ? (double-stranded oligonucleotides containing 5-hydroxy-2'-deoxycytidine, N-glycosylase/beta,delta-elimination reaction); Escherichia coli [Hatahet 1994]
- DNA containing 5-hydroxycytosine residues + H2O -> ? (dublex 33mer oligonucleotide, excision mechanism); Escherichia coli [D'Ham 1999]
- DNA containing 5-hydroxyuracil residues + H2O -> 5-hydroxyuracil + DNA; Escherichia coli, Escherichia coli SR108 [Schalow 2011]
- DNA containing 7,8-dihydro-8-oxoguanine residues + H2O -> DNA + 7,8-dihydro-8-oxoguanine; Escherichia coli [Kuznetsov 2012]
- DNA containing 7-deaza-2'-deoxyguanosine + H2O -> 7-deaza-2'-deoxyguanosine + DNA; Escherichia coli, Homo sapiens [Hamm 2007]
- DNA containing 7-hydro-8-oxoguanine residues + H2O -> DNA + 7-hydro-8-oxoguanine; Escherichia coli [Hatahet 1994, Rabow 2001]
- DNA containing 7-hydro-8-oxoguanine residues + H2O -> DNA + 7-hydro-8-oxoguanine (24-oligomer, Lys-155 directly interacts with the C8 oxygen of 8-oxopurines involving proton transfer or transient formation of an ion pair between enzyme and substrate, mechanism); Escherichia coli [Rabow 1997]
- DNA containing 7-hydro-8-oxoguanine residues + H2O -> DNA + 7-hydro-8-oxoguanine (DNA glycosylase/AP lyase activity); Lactococcus lactis, Escherichia coli [Serre 2002, Rabow 1997]
- DNA containing 7-hydro-8-oxoguanine residues + H2O -> DNA + 7-hydro-8-oxoguanine (dublex 20-oligomer, catalytic mechanism with enzyme-substrate Schiff base intermediate, amino terminal localization of the catalytic site, C-8 keto group of 8-oxodeoxyguanine plays a critical role in binding enzyme); Escherichia coli, Escherichia coli JM109 [Tchou 1995]
- DNA containing 7-hydro-8-oxoguanine residues + H2O -> DNA + 7-hydro-8-oxoguanine (excises 8-oxoguanine from 31mer oligodeoxynucleotide, most active with G, followed by T, opposite the lesion, weak activity with C or A opposite); Homo sapiens [Hazra 2002]
- DNA containing 7-hydro-8-oxoguanine residues + H2O -> DNA + 7-hydro-8-oxoguanine (kinetic mechanism, 3 activities: DNA-glycosylase, beta-elimination/AP-lyase and delta elimination, 12-nucleotide dublex containing 8-oxo-G in the sixth position of one strand, conformational transitions of Fpg protein during the catalytic process); Escherichia coli [Fedorova 2002]
- DNA containing 7-hydro-8-oxoguanine residues + H2O -> DNA + 7-hydro-8-oxoguanine (mechanism involving protonation at O-6 of 8-oxodeoxyguanine); Escherichia coli, Escherichia coli JM109 [Tchou 1995, Tchou 1994]
- DNA containing 7-hydro-8-oxoguanine residues + H2O -> DNA + 7-hydro-8-oxoguanine (removes 8-oxoguanine from oxidatively damaged DNA); Lactococcus lactis [Serre 2002]
- DNA containing 7-hydro-8-oxoguanine residues + H2O -> DNA + 7-hydro-8-oxoguanine (the C-8 keto group of 8-oxodeoxyguanine and the carbonyl moiety of formamidopyrimidine enable the enzyme to recognize and bind duplex DNA containing modified bases); Escherichia coli [Tchou 1994]
- DNA containing 7-methyl-7-deazaguanine residues + H2O -> 7-methyl-7-deazaguanine + DNA; Escherichia coli [Rana 2013]
- DNA containing 7-methyl-8-oxo-2'-deoxyguanosine + H2O -> 7-methyl-8-oxo-2'-deoxyguanosine + DNA; Escherichia coli, Homo sapiens [Hamm 2007]
- DNA containing 8-hydroxyadenine + H2O -> DNA + 8-hydroxyguanine; Escherichia coli [Reddy 2004]
- DNA containing 8-hydroxyadenine residues + H2O -> 8-hydroxyadenine + DNA (poor substrate); Escherichia coli [Sidorkina 2001]
- DNA containing 8-hydroxyguanine residues + H2O -> 8-hydroxyguanine + DNA; Escherichia coli, Escherichia coli BH20 [Kuznetsov 1998, Reddy 2011]
- DNA containing 8-hydroxyguanine residues + H2O -> 8-hydroxyguanine + DNA (34mer oligonucleotide containing a single 7,8-dihydro-8-oxoguanine residue); Lactococcus lactis, Escherichia coli, Escherichia coli BH20 [Duwat 1995, Sidorkina 1998]
- DNA containing 8-hydroxyguanine residues + H2O -> 8-hydroxyguanine + DNA (54 nt DNA oligomer, CoFpg and ZnFpg are equally active at cleaving the DNA at the site of the oxidized guanine); Escherichia coli [Buchko 2000]
- DNA containing 8-hydroxyguanine residues + H2O -> 8-hydroxyguanine + DNA (7,8-dihydro-8-oxo-2-deoxyguanosine, natural substrate, substrate recognition, mechanism); Escherichia coli [Minetti 2003]
- DNA containing 8-hydroxyguanine residues + H2O -> 8-hydroxyguanine + DNA (7,8-dihydro-8-oxoguanine opposite C dublex DNA, formation of a Schiff base intermediate, important role for Lys-57 in the 7,8-dihydro-8-oxoG-DNA glycolase activity in vitro and in vivo); Escherichia coli [Sidorkina 1998]
- DNA containing 8-hydroxyguanine residues + H2O -> 8-hydroxyguanine + DNA (7,8-dihydro-8-oxoguanine-DNA); Escherichia coli [Tchou 1991, Buchko 2000, D'Ham 1999, Sidorkina 1998, Minetti 2003, Sidorkina 2000]
- DNA containing 8-hydroxyguanine residues + H2O -> 8-hydroxyguanine + DNA (7,8-dihydro-8-oxoguanine-DNA; product: treatment of 7,8-dihydro-8-oxoguanine with Fpg results in delta-elimination products); Escherichia coli [Asagoshi 2000]
- DNA containing 8-hydroxyguanine residues + H2O -> 8-hydroxyguanine + DNA (AtFPG-1, but not AtFPG-2, cleaves double-stranded oligonucleotides containing 8-oxoguanine); Arabidopsis thaliana [Gao 2001]
- DNA containing 8-hydroxyguanine residues + H2O -> 8-hydroxyguanine + DNA (DNA glycosylase/AP lyase activity); Escherichia coli, Escherichia coli BH20 [Sidorkina 1998, Minetti 2003]
- DNA containing 8-hydroxyguanine residues + H2O -> 8-hydroxyguanine + DNA (comparison of repair activities of human OGG1 and Escherichia coli Fpg, enzymes show distinct preferences for the base opposite 8-oxoguanine, mechanism via Schiff base intermediate; product: treatment of 7,8-dihydro-8-oxoguanine with Fpg results in delta-elimination products); Escherichia coli [Asagoshi 2000]
- DNA containing 8-hydroxyguanine residues + H2O -> 8-hydroxyguanine + DNA (dublex oligodeoxynucleotides containing 8-oxo-7,8-dihydro-2-deoxyguanosine positioned opposite dC, dG or dT are cleaved, but not opposite dA or single-stranded DNA, cleaves 3 and 5 to the modified base); Escherichia coli [Tchou 1991]
- DNA containing 8-hydroxyguanine residues + H2O -> 8-hydroxyguanine + DNA (formamidopyrimidines are preferred over 8-hydroxyguanine); Deinococcus radiodurans [Sentuerker 1999]
- DNA containing 8-hydroxyguanine residues + H2O -> 8-hydroxyguanine + DNA (mendatory role of P-2 in 7,8-dihydro-8-oxoguanine-DNA glycosylase activity); Escherichia coli [Sidorkina 2000]
- DNA containing 8-hydroxyguanine residues + H2O -> 8-hydroxyguanine + DNA (readily incises dublexes with cytosine, thymine or guanine opposite, but much slower with adenine opposite 7,8-dihydro-8-oxoguanine, 2 activities: DNA-glycosylase and DNA nicking at abasic sites); Lactococcus lactis [Duwat 1995]
- DNA containing 8-hydroxyguanine residues + H2O -> 8-hydroxyguanine + DNA (readily incises dublexes with cytosine, thymine or guanine opposite, but much slower with adenine opposite 7,8-dihydro-8-oxoguanine, 2 activities: DNA-glycosylase and DNA nicking at abasic sites; product: treatment of 7,8-dihydro-8-oxoguanine with Fpg results in delta-elimination products); Escherichia coli [Asagoshi 2000]
- DNA containing 8-hydroxyguanine residues + H2O -> 8-hydroxyguanine + DNA (removal with similar specificity as 4,6-diamino-5-formamidopyrimidine and 2,6-diamino-4-hydroxy-5-formamidopyrimidine, important role of Lys-57 in Fpg activity for 8-hydroxyguanine, but lesser significant role for formamidopyrimidines, Pro-2 is critical for substrate recognition and in catalysis of its excision); Escherichia coli [Sidorkina 2001]
- DNA containing 8-hyroxyguanine + H2O -> ?; Escherichia coli [Sidorkina 1998]
- DNA containing 8-oxo-2'-deoxyguanosine + H2O -> 8-oxo-2'-deoxyguanosine + DNA; Escherichia coli, Homo sapiens [Hamm 2007]
- DNA containing 8-oxo-2'-deoxyinosine + H2O -> ? (dublex); Escherichia coli [Tchou 1994]
- DNA containing 8-oxo-7,8-dihydroguanine residues + H2O -> DNA + 8-hydroxyguanine; Escherichia coli [Reddy 2004]
- DNA containing 8-oxo-7,8-dihydroguanine residues + H2O -> DNA + 8-oxo-7,8-dihydroguanine; Escherichia coli [Perlow-Poehnelt 2004]
- DNA containing 8-oxo-7,8-dihydropurine + H2O -> 8-oxo-7,8-dihydropurine + DNA (poor substrate when the lesion is opposite a cytosine); Lactococcus lactis [Le Bihan 2011]
- DNA containing 8-oxo-guanine residues + H2O -> DNA + 8-oxoguanine; Escherichia coli [Zaika 2004]
- DNA containing 8-oxo-guanine residues mispaired to adenine + H2O -> DNA + 8-oxoguanine; Escherichia coli [Zaika 2004]
- DNA containing 8-oxo-guanine residues mispaired to guanine + H2O -> DNA + 8-oxoguanine; Escherichia coli [Zaika 2004]
- DNA containing 8-oxo-guanine residues mispaired to thymine + H2O -> DNA + 8-oxoguanine; Escherichia coli [Zaika 2004]
- DNA containing 8-oxoguanine opposite A + H2O -> 8-oxoguanine + DNA (poor substrate, analysis of rate constants of conformational transitions); Escherichia coli [Kuznetsov 2007]
- DNA containing 8-oxoguanine opposite C + H2O -> 8-oxoguanine + DNA (good substrate, analysis of rate constants of conformational transitions); Escherichia coli [Kuznetsov 2007]
- DNA containing 8-oxoguanine opposite G + H2O -> 8-oxoguanine + DNA (analysis of rate constants of conformational transitions); Escherichia coli [Kuznetsov 2007]
- DNA containing 8-oxoguanine opposite T + H2O -> 8-oxoguanine + DNA (analysis of rate constants of conformational transitions); Escherichia coli [Kuznetsov 2007]
- DNA containing 8-oxoguanine residues + H2O -> 8-oxoguanine + DNA; Escherichia coli, Escherichia coli SR108 [Schalow 2011]
- DNA containing 8-oxoguanine residues + H2O -> 8-oxoguanine + DNA (8-oxoguanine residues opposite cytosine); Escherichia coli [Dunn 2011]
- DNA containing 8-thio-2'-deoxyguanosine + H2O -> 8-thio-2'-deoxyguanosine + DNA; Escherichia coli, Homo sapiens [Hamm 2007]
- DNA containing dihydrothymine residues + H2O -> dihydrothymine + DNA; Escherichia coli [Schalow 2011]
- DNA containing dihydrouracil + H2O -> 8-oxoguanine + DNA; Escherichia coli [Kuznetsov 2007]

References:
[Tchou 1995] Tchou, J.; Grollman, A.P. The catalytic mechanism of Fpg protein. Evidence for a Schiff base intermediate and amino terminus localization of the catalytic site (1995), J. Biol. Chem., 270, 11671-11677.
[Tchou 1994] Tchou, J.; Bodepudi, V.; Shibutani, S.; Antoshechkin, I.; Miller, J.; Grollman, A.P.; Johnson, F. Substrate specificity of Fpg protein. Recognition and cleavage of oxidatively damaged DNA (1994), J. Biol. Chem., 269, 15318-15324.
[Tchou 1991] Tchou, J.; Kasai, H.; Chung, M.H.; Laval, J.; Grollman, A.P.; Nishimura, S. 8-Oxoguanine (8-hydroxyguanine) DNA glycosylase and its substrate specificity (1991), Proc. Natl. Acad. Sci. USA, 88, 4690-4694.
[O'Connor 1989] O'Connor, T.R.; Laval, J. Physical association of the 2,6-diamino-4-hydroxy-5N-formamidopyrimidine-DNA glycosylase of Escherichia coli and an activity nicking DNA at apurinic/apyrimidinic sites (1989), Proc. Natl. Acad. Sci. USA, 86, 5222-5226.
[Bailly 1989] Bailly, V.; Verly, W.G.; O'Connor, T.; Laval, J. Mechanism of DNA strand nicking at apurinic/apyrimidinic sites by Escherichia coli [formamidopyrimidine]DNA glycosylase (1989), Biochem. J., 262, 581-589.
[Chetsanga 1981] Chetsanga, C.J.; Lozon, M.; Makaroff, C.; Savage, L. Purification and characterization of Escherichia coli formamidopyrimidine-DNA glycosylase that excises damaged 7-methylguanine from deoxyribonucleic acid (1981), Biochemistry, 20, 5201-5207.
[Hatahet 1994] Hatahet, Z.; Kow, Y.W.; Purmal, A.A.; Cunningham, R.P.; Wallace, S.S. New substrates for old enzymes. 5-Hydroxy-2'-deoxycytidine and 5-hydroxy-2'-deoxyuridine are substrates for Escherichia coli endonuclease III and formamidopyrimidine DNA N-glycosylase, while 5-hydroxy-2'-deoxyuridine is a substrate for uracil DNA N-glycosylase (1994), J. Biol. Chem., 269, 18814-18820.
[Serre 2002] Serre, L.; Pereira de Jesus, K.; Boiteux, S.; Zelwer, C.; Castaing, B. Crystal structure of the Lactococcus lactis formamidopyrimidine-DNA glycosylase bound to an abasic site analogue-containing DNA (2002), EMBO J., 21, 2854-2865.
[Gilboa 2002] Gilboa, R.; Zharkov, D.O.; Golan, G.; Fernandes, A.S.; Gerchman, S.E.; Matz, E.; Kycia, J.H.; Grollman, A.P.; Shoham, G. Structure of formamidopyrimidine-DNA glycosylase covalently complexed to DNA (2002), J. Biol. Chem., 277, 19811-19816.
[Buchko 2000] Buchko, G.W.; Hess, N.J.; Bandaru, V.; Wallace, S.S.; Kennedy, M.A. Spectroscopic studies of zinc(II)- and cobalt(II)-associated Escherichia coli formamidopyrimidine-DNA glycosylase: extended X-ray absorption fine structure evidence for a metal-binding domain (2000), Biochemistry, 39, 12441-12449.
[Duwat 1995] Duwat, P.; de Oliveira, R.; Ehrlich, S.D.; Boiteux, S. Repair of oxidative DNA damage in gram-positive bacteria: the Lactococcus lactis Fpg protein (1995), Microbiology, 141, 411-417.
[Kuznetsov 1998] Kuznetsov, S.V.; Sidorkina, O.M.; Jurado, J.; Bazin, M.; Tauc, P.; Brochon, J.C.; Laval, J.; Santus, R. Effect of single mutations on the structural dynamics of a DNA repair enzyme, the Escherichia coli formamidopyrimidine-DNA glycosylase. A fluorescence study using tryptophan residues as reporter groups (1998), Eur. J. Biochem., 253, 413-420.
[Sidorkina 2001] Sidorkina, O.; Dizdaroglu, M.; Laval, J. Effect of single mutations on the specificity of Escherichia coli FPG protein for excision of purine lesions from DNA damaged by free radicals (2001), Free Radic. Biol. Med., 31, 816-823.
[Rabow 1997] Rabow, L.E.; Kow, Y.W. Mechanism of action of base release by Escherichia coli Fpg protein: Role of lysine 155 in catalysis (1997), Biochemistry, 36, 5084-5096.
[Rabow 2001] Rabow, L.; Venkataraman, R.; Kow, Y.W. Mechanism of action of Escherichia coli formamidopyrimidine N-glycosylase: Role of K155 in substrate binding and product release (2001), Prog. Nucleic Acid Res. Mol. Biol., 68, 223-234.
[Gao 2001] Gao, M.J.; Murphy, T.M. Alternative forms of formamidopyrimidine-DNA glycosylase from Arabidopsis thaliana (2001), Photochem. Photobiol., 73, 128-134.
[D'Ham 1999] D'Ham, C.; Romieu, A.; Jaquinod, M.; Gasparutto, D.; Cadet, J. Excision of 5,6-dihydroxy-5,6-dihydrothymine, 5,6-dihydrothymine, and 5-hydroxycytosine from defined sequence oligonucleotides by Escherichia coli endonuclease III and Fpg proteins: Kinetic and mechanistic aspects (1999), Biochemistry, 38, 3335-3344.
[Sentuerker 1999] Sentuerker, S.; Bauche, C.; Laval, J.; Dizdaroglu, M. Substrate specificity of Deinococcus radiodurans Fpg protein (1999), Biochemistry, 38, 9435-9439.
[Sidorkina 1998] Sidorkina, O.M.; Laval, J. Role of lysine-57 in the catalytic activities of Escherichia coli formamidopyrimidine-DNA glycosylase (Fpg protein) (1998), Nucleic Acids Res., 26, 5351-5357.
[Minetti 2003] Minetti, C.A.S.A.; Remeta, D.P.; Zharkov, D.O.; Plum, G.E.; Johnson, F.; Grollman, A.P.; Breslauer, K.J. Energetics of lesion recognition by a DNA repair protein: Thermodynamic characterization of formamidopyrimidine-glycosylase (Fpg) interactions with damaged DNA duplexes (2003), J. Mol. Biol., 328, 1047-1060.
[Fedorova 2002] Fedorova, O.S.; Nevinsky, G.A.; Koval, V.V.; Ishchenko, A.A.; Vasilenko, N.L.; Douglas, K.T. Stopped-flow kinetic studies of the interaction between Escherichia coli Fpg protein and DNA substrates (2002), Biochemistry, 41, 1520-1528.
[Asagoshi 2000] Asagoshi, K.; Yamada, T.; Terato, H.; Ohyama, Y.; Monden, Y.; Arai, T.; Nishimura, S.; Aburatani, H.; Lindahl, T.; Ide, H. Distinct repair activities of human 7,8-dihydro-8-oxoguanine DNA glycosylase and formamidopyrimidine DNA glycosylase for formamidopyrimidine and 7,8-dihydro-8-oxoguanine (2000), J. Biol. Chem., 275, 4956-4964.
[Sidorkina 2000] Sidorkina, O.M.; Laval, J. Role of the N-terminal proline residue in the catalytic activities of the Escherichia coli Fpg protein (2000), J. Biol. Chem., 275, 9924-9929.
[Hazra 2002] Hazra, T.K.; Izumi, T.; Boldogh, I.; Imhoff, B.; Kow, Y.W.; Jaruga, P.; Dizdaroglu, M.; Mitra, S. Identification and characterization of a human DNA glycosylase for repair of modified bases in oxidatively damaged DNA (2002), Proc. Natl. Acad. Sci. USA, 99, 3523-3528.
[Murphy 2005] Murphy, T.M.; George, A. A comparison of two DNA base excision repair glycosylases from Arabidopsis thaliana (2005), Biochem. Biophys. Res. Commun., 329, 869-872.
[Perlow-Poehnelt 2004] Perlow-Poehnelt, R.A.; Zharkov, D.O.; Grollman, A.P.; Broyde, S. Substrate discrimination by formamidopyrimidine-DNA glycosylase: distinguishing interactions within the active site (2004), Biochemistry, 43, 16092-16105.
[Zaika 2004] Zaika, E.I.; Perlow, R.A.; Matz, E.; Broyde, S.; Gilboa, R.; Grollman, A.P.; Zharkov, D.O. Substrate discrimination by formamidopyrimidine-DNA glycosylase: a mutational analysis (2004), J. Biol. Chem., 279, 4849-4861.
[Reddy 2004] Reddy, P.; Jaruga, P.; O'Connor, T.; Rodriguez, H.; Dizdaroglu, M. Overexpression and rapid purification of Escherichia coli formamidopyrimidine-DNA glycosylase (2004), Protein Expr. Purif., 34, 126-133.
[Kuznetsov 2007] Kuznetsov, N.A.; Koval, V.V.; Zharkov, D.O.; Vorobjev, Y.N.; Nevinsky, G.A.; Douglas, K.T.; Fedorova, O.S. Pre-steady-state kinetic study of substrate specificity of Escherichia coli formamidopyrimidine--DNA glycosylase (2007), Biochemistry, 46, 424-435.
[Hamm 2007] Hamm, M.L.; Gill, T.J.; Nicolson, S.C.; Summers, M.R. Substrate specificity of Fpg (MutM) and hOGG1, two repair glycosylases (2007), J. Am. Chem. Soc., 129, 7724-7725.
[Rogacheva 2006] Rogacheva, M.; Ishchenko, A.; Saparbaev, M.; Kuznetsova, S.; Ogryzko, V. High resolution characterization of formamidopyrimidine-DNA glycosylase interaction with its substrate by chemical cross-linking and mass spectrometry using substrate analogs (2006), J. Biol. Chem., 281, 32353-32365.
[Lacoste 2007] Lacoste, S.; Castonguay, A.; Drouin, R. Repair kinetics of specific types of nitroso-induced DNA damage using the comet assay in human cells (2007), Mutat. Res., 624, 18-30.
[Minetti 2008] Minetti, C.A.; Remeta, D.P.; Breslauer, K.J. A continuous hyperchromicity assay to characterize the kinetics and thermodynamics of DNA lesion recognition and base excision (2008), Proc. Natl. Acad. Sci. USA, 105, 70-75.
[Grin 2009] Grin, I.R.; Konorovsky, P.G.; Nevinsky, G.A.; Zharkov, D.O. Heavy metal ions affect the activity of DNA glycosylases of the fpg family (2009), Biochemistry (Moscow), 74, 1253-1259.
[Kuznetsov 2009] Kuznetsov, N.A.; Zharkov, D.O.; Koval, V.V.; Buckle, M.; Fedorova, O.S. Reversible chemical step and rate-limiting enzyme regeneration in the reaction catalyzed by formamidopyrimidine-DNA glycosylase (2009), Biochemistry, 48, 11335-11343.
[Kathe 2009] Kathe, S.D.; Barrantes-Reynolds, R.; Jaruga, P.; Newton, M.R.; Burrows, C.J.; Bandaru, V.; Dizdaroglu, M.; Bond, J.P.; Wallace, S.S. Plant and fungal Fpg homologs are formamidopyrimidine DNA glycosylases but not 8-oxoguanine DNA glycosylases (2009), DNA Repair, 8, 643-653.
[Sidorenko 2009] Sidorenko, V.S.; Grollman, A.P.; Jaruga, P.; Dizdaroglu, M.; Zharkov, D.O. Substrate specificity and excision kinetics of natural polymorphic variants and phosphomimetic mutants of human 8-oxoguanine-DNA glycosylase (2009), FEBS J., 276, 5149-5162.
[Olsen 2009] Olsen, I.; Balasingham, S.V.; Davidsen, T.; Debebe, E.; Rodland, E.A.; van Soolingen, D.; Kremer, K.; Alseth, I.; Tonjum, T. Characterization of the major formamidopyrimidine-DNA glycosylase homolog in Mycobacterium tuberculosis and its linkage to variable tandem repeats (2009), FEMS Immunol. Med. Microbiol., 56, 151-161.
[Koval 2010] Koval, V.V.; Kuznetsov, N.A.; Ishchenko, A.A.; Saparbaev, M.K.; Fedorova, O.S. Real-time studies of conformational dynamics of the repair enzyme E. coli formamidopyrimidine-DNA glycosylase and its DNA complexes during catalytic cycle (2010), Mutat. Res., 685, 3-10.
[Liu 2010] Liu, M.; Bandaru, V.; Bond, J.P.; Jaruga, P.; Zhao, X.; Christov, P.P.; Burrows, C.J.; Rizzo, C.J.; Dizdaroglu, M.; Wallace, S.S. The mouse ortholog of NEIL3 is a functional DNA glycosylase in vitro and in vivo (2010), Proc. Natl. Acad. Sci. USA, 107, 4925-4930.
[Jaruga 2010] Jaruga, P.; Xiao, Y.; Vartanian, V.; Lloyd, R.S.; Dizdaroglu, M. Evidence for the involvement of DNA repair enzyme NEIL1 in nucleotide excision repair of (5'R)- and (5'S)-8,5'-cyclo-2'-deoxyadenosines (2010), Biochemistry, 49, 1053-1055.
[Schalow 2011] Schalow, B.J.; Courcelle, C.T.; Courcelle, J. Escherichia coli Fpg glycosylase is nonrendundant and required for the rapid global repair of oxidized purine and pyrimidine damage in vivo (2011), J. Mol. Biol., 410, 183-193.
[Le Bihan 2011] Le Bihan, Y.V.; Angeles Izquierdo, M.; Coste, F.; Aller, P.; Culard, F.; Gehrke, T.H.; Essalhi, K.; Carell, T.; Castaing, B. 5-Hydroxy-5-methylhydantoin DNA lesion, a molecular trap for DNA glycosylases (2011), Nucleic Acids Res., 39, 6277-6290.
[Dunn 2011] Dunn, A.R.; Kad, N.M.; Nelson, S.R.; Warshaw, D.M.; Wallace, S.S. Single Qdot-labeled glycosylase molecules use a wedge amino acid to probe for lesions while scanning along DNA (2011), Nucleic Acids Res., 39, 7487-7498.
[Reddy 2011] Reddy, P.T.; Jaruga, P.; Nelson, B.C.; Lowenthal, M.; Dizdaroglu, M. Stable isotope-labeling of DNA repair proteins, and their purification and characterization (2011), Protein Expr. Purif., 78, 94-101.
[Rana 2013] Rana, J.; Huang, H. Actions of the Klenow fragment of DNA polymerase I and some DNA glycosylases on chemically stable analogues of N7-methyl-2-deoxyguanosine (2013), Bioorg. Med. Chem., 21, 6886-6892.
[Duclos 2012] Duclos, S.; Aller, P.; Jaruga, P.; Dizdaroglu, M.; Wallace, S.S.; Doublie, S. Structural and biochemical studies of a plant formamidopyrimidine-DNA glycosylase reveal why eukaryotic Fpg glycosylases do not excise 8-oxoguanine (2012), DNA Repair, 11, 714-725.
[Kuznetsov 2012] Kuznetsov, N.A.; Vorobjev, Y.N.; Krasnoperov, L.N.; Fedorova, O.S. Thermodynamics of the multi-stage DNA lesion recognition and repair by formamidopyrimidine-DNA glycosylase using pyrrolocytosine fluorescence--stopped-flow pre-steady-state kinetics (2012), Nucleic Acids Res., 40, 7384-7392.
[Le Meur 2015] Le Meur, R.; Culard, F.; Nadan, V.; Goffinont, S.; Coste, F.; Guerin, M.; Loth, K.; Landon, C.; Castaing, B. The nucleoid-associated protein HU enhances 8-oxoguanine base excision by the formamidopyrimidine-DNA glycosylase (2015), Biochem. J., 471, 13-23 .
[Kiruba 2016] Kiruba, G.S.; Xu, J.; Zelikson, V.; Lee, J.K. Gas-phase studies of formamidopyrimidine glycosylase (Fpg) substrates (2016), Chemistry, 22, 3881-3890 .
[Endutkin 2018] Endutkin, A.V.; Koptelov, S.S.; Popov, A.V.; Torgasheva, N.A.; Lomzov, A.A.; Tsygankova, A.R.; Skiba, T.V.; Afonnikov, D.A.; Zharkov, D.O. Residue coevolution reveals functionally important intramolecular interactions in formamidopyrimidine-DNA glycosylase (2018), DNA Repair, 69, 24-33 .
[Minko 2019] Minko, I.G.; Christov, P.P.; Li, L.; Stone, M.P.; McCullough, A.K.; Lloyd, R.S. Processing of N5-substituted formamidopyrimidine DNA adducts by DNA glycosylases NEIL1 and NEIL3 (2019), DNA Repair, 73, 49-54 .
[Arantes 2016] Arantes, L.S.; Nova, L.G.; Resende, B.C.; Bitar, M.; Coelho, I.E.; Miyoshi, A.; Azevedo, V.A.; Lara Dos Santos, L.; Machado, C.R.; de Oliveira Lopes, D. The Corynebacterium pseudotuberculosis genome contains two formamidopyrimidine-DNA glycosylase enzymes, only one of which recognizes and excises 8-oxoguanine lesion (2016), Gene, 575, 233-243 .
[Li 2016] Li, H.; Endutkin, A.V.; Bergonzo, C.; Campbell, A.J.; de los Santos, C.; Grollman, A.; Zharkov, D.O.; Simmerling, C. A dynamic checkpoint in oxidative lesion discrimination by formamidopyrimidine-DNA glycosylase (2016), Nucleic Acids Res., 44, 683-694 .